Organism: Rhizobium johnstonii (strain DSM 114642 / LMG 32736 / 3841) (Rhizobium leguminosarum bv. viciae)

Member: 3-deoxy-manno-octulosonate cytidylyltransferase, gene kdsB (RL0140), UniProt Q1MN23, EC 2.7.7.38
  3-deoxy-alpha-D-manno-oct-2-ulosonate + CTP = CMP-3-deoxy-beta-D-manno-octulosonate + diphosphate [RHEA:23448]
  Location: Cytoplasm
  Function: Activates KDO (a required 8-carbon sugar) for incorporation into bacterial lipopolysaccharide in Gram-negative bacteria.
  Evidence for the pathway: by sequence model

Pathway: lipopolysaccharide biosynthesis (bacterial outer membrane biogenesis) in Rhizobium johnstonii (strain DSM 114642 / LMG 32736 / 3841) (Rhizobium leguminosarum bv. viciae).
